Organism: Homo sapiens
Source: CancerGeneCensus, tissue type

Members (269):
1. A1CF, ACSL3, ACVR1B, ACVR2A, AKAP9, AKT1, AKT2, ANK1, APOBEC3B, AR, ARHGAP35, ARHGEF10, ARID1A, ARID1B, ARID2, ATP1A1, ATP2B3, ATRX, AXIN2, BAP1, BARD1, BAX, BAZ1A, BCL2L12, BCL9L, BCLAF1, BIRC6, BMP5, BMPR1A, BRCA1, BRD3, BRD4, CACNA1D, CANT1, CASP3, CASP8, CCDC6, CCNE1, CD209, CD74, CDH1, CDH10, CDH17, CDK12, CDK4, CDKN1A, CDKN1B, CEP89, CHCHD7, CHD4
2. CHEK2, CLIP1, CNBD1, COL3A1, CPEB3, CRNKL1, CRTC1, CRTC3, CSMD3, CTCF, CTNNA2, CTNND1, CTNND2, CUL3, CYLD, CYP2C8, CYSLTR2, DAXX, DCAF12L2, DCC, DDB2, DDR2, DDX5, DNAJB1, EIF1AX, EIF3E, ELF3, ELK4, EML4, EPHA3, EPHA7, ERBB2, ERBB3, ERBB4, ERC1, ERCC2, ERCC3, ERCC4, ERCC5, ESR1, ETV5, EZR, FAM135B, FAT3, FBLN2, FEN1, FES, FGFR2, FHIT, FLNA
3. FOXA1, GATA3, GLI1, GOLGA5, GOLPH3, GPC5, GRIN2A, GRM3, GSK3B, GTF2I, HERPUD1, HLA-A, HMGN2P46, HNF1A, HNRNPA2B1, HOOK3, IL6ST, ISX, ITGAV, KAT7, KCNJ5, KDM5C, KDR, KEAP1, KIF5B, KLK2, KNSTRN, KTN1, LATS1, LATS2, LEPROTL1, LIFR, LMNA, LRIG3, LSM14A, LZTR1, MACC1, MAML2, MAP2K1, MAP2K2, MAP2K4, MAP3K1, MAP3K13, MB21D2, MEN1, MET, MITF, MSH2, MSH6, MTOR
4. MUC16, MUC4, MUC6, MUTYH, MYB, MYCL, MYO5A, N4BP2, NCOA4, NCOR1, NCOR2, NDRG1, NFE2L2, NFIB, NKX2-1, NONO, NRG1, NTHL1, NTRK1, NUTM1, PABPC1, PAX8, PBRM1, PCBP1, PIK3CB, PIK3R2, PLAG1, PLCG1, PLEC, PMS1, PMS2, POLD1, POLE, POLG, POLQ, PPARG, PPM1D, PPP2R1A, PPP6C, PRCC, PREX2, PRKACA, PRKD1, PTK6, PTPN13, PTPRB, PTPRK, PTPRT, PWWP2A, RAC1
5. RAD50, RAD51, RAD51C, RAD51D, RASA1, RBM10, RFWD3, RGPD3, RGS7, RICTOR, RNF43, ROBO2, ROCK1, RSPO2, RSPO3, RXRA, SALL4, SDC4, SETD1B, SETD2, SETDB1, SFPQ, SFRP4, SHTN1, SIRPA, SKI, SLC34A2, SLC45A3, SMAD2, SMAD3, SMAD4, SMARCA4, SMARCD1, SMO, SND1, SOX2, SPOP, SRC, STRN, SUB1, TBX3, TCEA1, TCF7L2, TFE3, TGFBR2, TMPRSS2, TNC, TP63, TPR, TRIM27
6. TRIM33, TRRAP, TSHR, USP44, USP8, USP9X, VTI1A, WDCP, WIF1, WNK2, XPA, XPC, ZCCHC8, ZEB1, ZFHX3, ZMYM3, ZNF331, ZNF479, ZNRF3

Category: E